Organism: Homo sapiens
Source: UniProt tissue, tissue

Members (3):
LAMP5, SERPINB3, SERPINB4

Category: Squamous cells